Relations of Homo sapiens AMPD2 in HumanCyc, through Pathway Commons
These relations were computed from reaction records, so a cited paper may support only one of the underlying steps.

AMPD2 catalyses a step that follows the step catalysed by AACS [PMID 1400401, 1429593, 2345176, 7061490, 7646062, 9857047 and 5 more]; AARS1 [PMID 1429593, 7646062, 7654687, 9857047, 15646034, 16906134]; AARS2 [PMID 7646062, 15646034]; ACSBG1 [PMID 1429593, 7646062, 9857047, 10954726, 12975357, 15646034 and 1 more]; ACSBG2 [PMID 1400401, 1429593, 2345176, 7646062, 9857047, 10954726 and 5 more]; ACSF3 [PMID 7646062, 15646034, 21846720]; ACSL1 [PMID 1400401, 1429593, 1531127, 2345176, 7646062, 9857047 and 5 more]; ACSL3 [PMID 1400401, 1429593, 1531127, 2345176, 7646062, 9857047 and 9 more]; ACSL6 [PMID 1429593, 7646062, 9857047, 10548543, 15646034, 15655248 and 2 more]; ACSM1 [PMID 7646062, 10434065, 11470804, 15646034]; ACSM3 [PMID 7646062, 15646034]; ACSM4 [PMID 7646062, 15646034]; ACSM5 [PMID 7646062, 15646034]; ACSM6 [PMID 7646062, 15646034]; ACSS1 [PMID 7646062, 15646034]; ACSS2 [PMID 1400401, 1429593, 2345176, 7646062, 9857047, 10843999 and 2 more]; ACSS3 [PMID 7646062, 15646034]; ADK [PMID 970863, 1400401, 2345176, 7646062, 15646034]; ADPGK [PMID 1429593, 7646062, 9857047, 15646034, 22219026, 23168256]; ADPRM [PMID 1429593, 7646062, 9857047, 15646034, 17052728, 18462755 and 2 more]; ADSL [PMID 1302001, 1400401, 1429593, 2004782, 2345176, 7646062 and 5 more]; APRT [PMID 457664, 1400401, 1429593, 2345176, 7056730, 7646062 and 5 more]; ASNS [PMID 1400401, 1429593, 2345176, 2564390, 2886907, 7646062 and 2 more]; ASS1 [PMID 518841, 1429593, 6766737, 7646062, 9857047, 15646034 and 4 more]; BPNT1 [PMID 1400401, 1429593, 2345176, 7646062, 9857047, 10224133 and 1 more].
AMPD2 catalyses a step that follows the step catalysed by BPNT2 [PMID 7646062, 15646034, 21549350]; CARS1 [PMID 1429593, 7646062, 9857047, 11347887, 15646034]; CARS2 [PMID 7646062, 15646034]; CTU1 [PMID 7646062, 15646034, 19151091]; CTU2 [PMID 7646062, 15646034, 19151091]; DARS1 [PMID 1429593, 7646062, 8052601, 8078941, 8188258, 8449960 and 7 more]; DARS2 [PMID 7646062, 15646034]; EARS2 [PMID 7646062, 15646034]; ENPP1 [PMID 1315502, 1400401, 1429593, 2345176, 7646062, 8001561 and 2 more]; ENPP3 [PMID 7646062, 15646034]; ENTPD1 [PMID 7646062, 8529670, 8955160, 15646034]; ENTPD3 [PMID 7646062, 15646034]; ENTPD8 [PMID 7646062, 15646034]; EPRS1 [PMID 1429593, 1556743, 1988429, 2227938, 3290852, 7646062 and 11 more]; FARS2 [PMID 7646062, 15646034]; FARSA [PMID 1429593, 7646062, 9857047, 11858721, 15646034]; FARSB [PMID 1429593, 7646062, 9857047, 11858721, 15646034]; FHIT [PMID 7646062, 15646034]; GARS1 [PMID 1429593, 7646062, 9857047, 12690580, 15646034]; GMPS [PMID 1400401, 1429593, 2345176, 7646062, 7706277, 8089153 and 3 more]; GPHN [PMID 1429593, 7646062, 9857047, 9990024, 11095995, 15646034]; HARS1 [PMID 1429593, 7646062, 9857047, 11829477, 15646034]; HARS2 [PMID 7646062, 15646034]; IARS1 [PMID 1429593, 7646062, 8052601, 8078941, 8188258, 8449960 and 7 more]; IARS2 [PMID 7646062, 15646034].
AMPD2 catalyses a step that follows the step catalysed by KARS1 [PMID 1429593, 7646062, 8052601, 8078941, 8188258, 8449960 and 7 more]; LARS1 [PMID 1429593, 7646062, 8052601, 8078941, 8188258, 8449960 and 7 more]; LARS2 [PMID 7646062, 15646034]; MARS1 [PMID 1429593, 7646062, 8052601, 8078941, 8188258, 8449960 and 7 more]; MARS2 [PMID 7646062, 15646034]; NADSYN1 [PMID 1400401, 1429593, 2345176, 7646062, 9857047, 12547821 and 1 more]; NARS1 [PMID 1429593, 7646062, 9421509, 9857047, 15646034]; NARS2 [PMID 7646062, 15646034]; NUDT5 [PMID 1400401, 1429593, 2345176, 7646062, 9857047, 10567213 and 7 more]; NUDT9 [PMID 7646062, 15646034]; PARS2 [PMID 7646062, 15646034]; PPCS [PMID 1400401, 1429593, 2345176, 7646062, 9857047, 11923312 and 2 more]; PRPS1 [PMID 1400401, 1429593, 2345176, 4328836, 7646062, 8253776 and 2 more]; PRPS1L1 [PMID 1429593, 4328836, 7646062, 9857047, 15646034]; PRPS2 [PMID 1400401, 1429593, 2345176, 4328836, 7646062, 8253776 and 2 more]; QARS1 [PMID 1429593, 7646062, 8052601, 8078941, 8188258, 8449960 and 7 more]; RARS1 [PMID 1429593, 7646062, 8052601, 8078941, 8188258, 8449960 and 7 more]; RARS2 [PMID 7646062, 15646034]; SARS1 [PMID 1429593, 7540217, 7646062, 8890909, 9431993, 9637248 and 2 more]; SARS2 [PMID 7646062, 15646034]; SEPHS1 [PMID 1400401, 2345176, 6461656, 7646062, 8811175, 15646034]; SEPHS2 [PMID 1429593, 7646062, 9857047, 15534230, 15646034]; SLC27A2 [PMID 1400401, 1429593, 2345176, 7646062, 9857047, 10198260 and 11 more]; SLC27A4 [PMID 9, 2009, 1400401, 2345176, 7646062, 10518211 and 8 more]; SLC27A5 [PMID 1400401, 1429593, 2345176, 7646062, 9857047, 10479480 and 7 more].
AMPD2 catalyses a step that follows the step catalysed by TARS1 [PMID 1429593, 7118399, 7646062, 9857047, 15646034]; TARS2 [PMID 7646062, 15646034]; TARS3 [PMID 7646062, 15646034]; TKFC [PMID 4688871, 7646062, 15646034]; TPK1 [PMID 1429593, 7646062, 9857047, 11342111, 11342117, 11435118 and 1 more]; TRPM2 [PMID 7646062, 15646034]; VARS1 [PMID 1429593, 7646062, 8428657, 9857047, 15646034]; VARS2 [PMID 7646062, 15646034]; WARS1 [PMID 1373391, 1429593, 1761529, 7646062, 9857047, 14660560 and 1 more]; WARS2 [PMID 7646062, 15646034]; YARS1 [PMID 1429593, 7646062, 9857047, 14671330, 15646034, 16429158]; YARS2 [PMID 7646062, 15646034].
AMPD2 catalyses a step that precedes the step catalysed by ADSS1 [PMID 1429593, 1592113, 7646062, 9857047, 15646034, 15786719]; ADSS2 [PMID 1400401, 1429593, 1592113, 2004783, 2345176, 7646062 and 3 more]; CPS1 [PMID 6249820, 7248316, 7646062, 15646034]; GLUL [PMID 1400401, 1429593, 2345176, 7646062, 8551033, 9359847 and 4 more]; GMPR [PMID 7646062, 15646034]; GMPR2 [PMID 7646062, 15646034]; GNPDA1 [PMID 7646062, 15646034]; GNPDA2 [PMID 7646062, 15646034]; IMPDH1 [PMID 1400401, 1429593, 2345176, 2902093, 7646062, 7763314 and 4 more]; IMPDH2 [PMID 1400401, 1429593, 2345176, 7646062, 7763314, 7903306 and 3 more]; NT5C2 [PMID 1383219, 1400401, 1429593, 2159925, 2345176, 2549385 and 9 more].
AMPD2 controls consumption of adenosine 5'-monophosphate(2-) [PMID 1429593, 7646062, 9857047, 15646034].
AMPD2 controls production of IMP(2-) [PMID 1400401, 1429593, 2345176, 7646062, 9857047, 15646034]; ammonium [PMID 1400401, 1429593, 2345176, 7646062, 9857047, 15646034].
AMPD2 is affected by ATP(4-) [PMID 7646062, 15646034].